AL 8810
Mus musculus, Comparative Toxicogenomics Database, MeSH C121227

AL 8810 results in increased expression of mRNA:
- Fabp4, Pparg (PMID 21236357)

Interactions in context:
- [AL 8810 results in decreased activity of PTGFR protein] inhibits the reaction [[trans-10,cis-12-conjugated linoleic acid results in increased abundance of Dinoprost] which results in increased expression of EREG] (PMID 22583689)

Effects on cell and tissue processes:
- [AL 8810 results in decreased activity of PTGFR protein] which results in decreased cellular response to prostaglandin F stimulus, in 3T3-L1 Cells (PMID 22583689)
